Organism: Mus musculus
Source: CORUM
Cell line: MG1.19 ES cells
Purification: anti tag coimmunoprecipitation
Reference: PMID 12665572

Subunits (3):
- Cul1 (cullin 1): Cullin-1
- Fbxo15 (F-box protein 15): F-box only protein 15
- Skp1 (S-phase kinase-associated protein 1): S-phase kinase-associated protein 1

Complex: Ubiquitin E3 ligase (Fbxo15, Cul1, Skp1a)
Ubiquitin E3 ligases covalently attach ubiquitin to a lysine residue on a target protein. Polyubiquitination marks proteins for degradation by the proteasome.Ubiquitin E3 ligases covalently attach ubiquitin to a lysine residue on a target protein. Polyubiquitination marks proteins for degradation by the proteasome. The F-box-containing protein Fbx15 is a novel target of the POU transcription factor Oct3/4 but is dispensable for embryonic stem cell self-renewal and mouse development.
Functions: ubiquitin-dependent protein catabolic process; proteasome-mediated ubiquitin-dependent protein catabolic process
